Reaction: NADH + cyclopentanone + H(+) = cyclopentanol + NAD(+)
Mass and charge balanced.

The same reaction in each source database:
- KEGG: Cyclopentanol + NAD+ <=> Cyclopentanone + NADH + H+
- MetaCyc: NAD+ + cyclopentanol = H+ + NADH + cyclopentanone
- Rhea: cyclopentanol + NAD(+) = cyclopentanone + NADH + H(+)
- SABIO-RK: NADH + H+ + Cyclopetanone = NAD+ + Cyclopentanol
- ModelSEED: NAD + Cyclopentanol = NADH + H+ + Cyclopentanone

Names: cyclopentanol:NAD+ oxidoreductase; Cyclopentanol:NAD+ oxidoreductase; R02553; cyclopentanol dehydrogenase; alcohol dehydrogenase
EC numbers: 1.1.1.1 (alcohol dehydrogenase); 1.1.1.163 (cyclopentanol dehydrogenase)
Source identifiers: KEGG R02553, MetaCyc CYCLOPENTANOL-DEHYDROGENASE-RXN, Rhea 11728, SABIO-RK 8136, ModelSEED rxn01855
MetaNetX MNXR107575
